Left side:
- a ganglioside Ac-O-8-GD3(d18:1(4E)) [α-N-acetyl-8-O-acetylneuraminosyl-(2→8)-α-N-acetylneuraminosyl-(2→3)-β-D-galactosyl-(1→4)-β-D-glucosyl-(1↔1)-ceramide(d18:1(4E))(2−)]: CHEBI:230458; formula C55H90N3O30R, charge -2; SMILES *C(=O)N[C@@H](CO[C@@H]1O[C@H](CO)[C@@H](O[C@@H]2O[C@H](CO)[C@H](O)[C@H](O[C@]3(C(=O)[O-])C[C@H](O)[C@@H](NC(C)=O)[C@H]([C@H](O)[C@@H](CO)O[C@]4(C(=O)[O-])C[C@H](O)[C@@H](NC(C)=O)[C@H]([C@H](O)[C@@H](CO)OC(C)=O)O4)O3)[C@H]2O)[C@H](O)[C@H]1O)[C@H](O)/C=C/CCCCCCCCCCCCC
Right side:
- a ganglioside Ac-O-9-GD3(d18:1(4E)) [α-N-acetyl-9-O-acetylneuraminosyl-(2→8)-α-N-acetylneuraminosyl-(2→3)-β-D-galactosyl-(1→4)-β-D-glucosyl-(1↔1)-ceramide(d18:1(4E))(2−)]: CHEBI:230460; formula C55H90N3O30R, charge -2; SMILES *C(=O)N[C@@H](CO[C@@H]1O[C@H](CO)[C@@H](O[C@@H]2O[C@H](CO)[C@H](O)[C@H](O[C@]3(C(=O)[O-])C[C@H](O)[C@@H](NC(C)=O)[C@H]([C@H](O)[C@@H](CO)O[C@]4(C(=O)[O-])C[C@H](O)[C@@H](NC(C)=O)[C@H]([C@H](O)[C@H](O)COC(C)=O)O4)O3)[C@H]2O)[C@H](O)[C@H]1O)[C@H](O)/C=C/CCCCCCCCCCCCC
Reaction SMILES (left to right): *C(=O)N[C@@H](CO[C@@H]1O[C@H](CO)[C@@H](O[C@@H]2O[C@H](CO)[C@H](O)[C@H](O[C@]3(C(=O)[O-])C[C@H](O)[C@@H](NC(C)=O)[C@]([H])([C@H](O)[C@@H](CO)O[C@]4(C(=O)[O-])C[C@H](O)[C@@H](NC(C)=O)[C@]([H])([C@H](O)[C@@H](CO)OC(C)=O)O4)O3)[C@H]2O)[C@H](O)[C@H]1O)[C@H](O)/C=C/CCCCCCCCCCCCC>>*C(=O)N[C@@H](CO[C@@H]1O[C@H](CO)[C@@H](O[C@@H]2O[C@H](CO)[C@H](O)[C@H](O[C@]3(C(=O)[O-])C[C@H](O)[C@@H](NC(C)=O)[C@]([H])([C@H](O)[C@@H](CO)O[C@]4(C(=O)[O-])C[C@H](O)[C@@H](NC(C)=O)[C@]([H])([C@H](O)[C@H](O)COC(C)=O)O4)O3)[C@H]2O)[C@H](O)[C@H]1O)[C@H](O)/C=C/CCCCCCCCCCCCC
Status: approved, chemically balanced.

Literature: PMID:18677580

These participants make up RHEA:79527: a ganglioside Ac-O-8-GD3(d18:1(4E)) = a ganglioside Ac-O-9-GD3(d18:1(4E))
Comment: This reaction can occur spontaneously.
Specific form of: a ganglioside Ac-O-8-GD3 = a ganglioside Ac-O-9-GD3 (RHEA:79523)
